Organism: Homo sapiens

Regulation collected from pathway and interaction resources:
1. CSNK2A1 (Casein kinase II subunit alpha) inhibits [this gene product] [HPRD, HPRD-phos, PhosphoPoint, PhosphoSite, SIGNOR, iPTMnet, phosphoELM; PMID 12860119]
2. CSNK2A2 (Casein kinase II subunit alpha') acts on [this gene product] [HPRD, HPRD-phos, PhosphoPoint, PhosphoSite, phosphoELM; PMID 12860119]
3. Phosphorylation at Ser19 by CSNK2A1 [PhosphoSite, SIGNOR; PMID 12860119]
4. Phosphorylation at Ser44 by CSNK2A1 [HPRD, KEA, PhosphoSite, phosphoELM; PMID 12860119]; CSNK2A2 [HPRD, KEA, PhosphoSite, phosphoELM; PMID 12860119]
5. Binding partners, no direction known: ASCC2 [HPRD, SPIKE; PMID 16169070]; DNM1 [HPRD, SPIKE; PMID 16169070]; EZH2 [HPRD, SPIKE; PMID 16169070]; SPTAN1 [HPRD, SPIKE; PMID 16169070]

Intercellular roles and location: intracellular
NetPath pathways: Fibroblast growth factor-1 (FGF1); Thymic stromal lymphopoietin (TSLP)

Target: PIN4
Identifier: Q9Y237
Protein name: Peptidyl-prolyl cis-trans isomerase NIMA-interacting 4